TAS2R7 (taste receptor, type 2, member 7)
Signalling relations curated in SPIKE. Organism: Homo sapiens.

- Member of: TASTE2 (family)